Pathway: polypeptide chain elongation
Organism: Brucella melitensis biotype 2 (strain ATCC 23457)

Class: Protein biosynthesis

Member: Elongation factor P, gene efp (BMEA_A1762), UniProt C0REX2
  Location: Cytoplasm
  Function: Involved in peptide bond synthesis. Stimulates efficient translation and peptide-bond synthesis on native or reconstituted 70S ribosomes in vitro. Probably functions indirectly by altering the affinity of the ribosome for aminoacyl-tRNA, thus increasing their reactivity as acceptors for peptidyl transferase.
  Evidence for the pathway: by sequence model
